Sauraur_010100012704 regulon
Staphylococcus aureus subsp. aureus USA300_TCH1516, Abasy Atlas

Targets (31):
- Sauraur_010100010231, C47 family staphopain B
- Sauraur_010100004132, alpha-hemolysin
- Sauraur_010100000164, hypothetical protein
- Sauraur_010100005731, enterotoxin
- splF (USA300HOU_1801), serine protease SplF
- USA300HOU_1603, enterotoxin
- USA300HOU_0123, staphylococcal accessory regulator H1
- USA300HOU_0731, hypothetical protein
- USA300HOU_0730, hypothetical protein
- Sauraur_010100012704, repressor of toxins Rot
- USA300HOU_1753, repressor of toxins Rot
- splA (USA300HOU_1806), serine protease SplA
- Sauraur_010100010226, I57 family staphostatin B
- splC (USA300HOU_1804), serine protease SplC
- splB (USA300HOU_1805), serine protease SplB
- splD (USA300HOU_1803), serine protease SplD
- USA300HOU_0995, C47 family staphopain B
- USA300HOU_0994, I57 family staphostatin B
- Sauraur_010100008690, hypothetical lipoprotein
- Sauraur_010100008695, hypothetical membrane protein
- Sauraur_010100009335, peptidase S1 and S6 chymotrypsin/Hap
- USA300HOU_1099, alpha-hemolysin
- Sauraur_010100009330, S1B family serine protease SplA
- ureC (USA300HOU_2271), urease subunit alpha
- Sauraur_010100001858, beta-hemolysin
- Sauraur_010100012349, urease alpha subunit
- Sauraur_010100009340, S1B family serine protease SplC
- Sauraur_010100008700, response regulator SaeR
- Sauraur_010100008705, sensor histidine kinase SaeS
- USA300HOU_0728, sensor histidine kinase SaeS
- USA300HOU_0729, response regulator SaeR
